Protein: FBXO43 (F-box protein 43)
Species: Homo sapiens
Database: PhosphoSitePlus regulatory sites
Protein type: Unknown function
UniProt: Q4G163

Modified sites with a known effect (3):
- S76 phosphorylation: STSSFQDsGYNELKS | function: protein degradation; ubiquitination | PMID 15753281
- T234 phosphorylation: FSQQKTStIDDSKDD | function: protein degradation; molecular association, regulation | protein binding: PLK1 (induced) | PMID 16407128
- S334 phosphorylation: SISTPEDsGFNSLSL | function: protein degradation; ubiquitination | PMID 15753281
